Exportin-5 (gene XPO5, UniProt Q9HAV4, HMDBP08620, locus 6p21.1); also called Exp5, Ran-binding protein 21

Organism: Homo sapiens
Location: Nucleus; Cytoplasm
General function: Involved in binding
Specific function: Mediates the nuclear export of micro-RNA precursors, which form short hairpins. Also mediates the nuclear export of synthetic short hairpin RNAs used for RNA interference, and adenovirus VA1 dsRNA. In some circumstances can also mediate the nuclear export of deacylated and aminoacylated tRNAs. Specifically recognizes dsRNAs that lack a 5'-overhang in a sequence- independent manner, have only a short 3'-overhang, and that have a double-stranded length of at least 15 base-pairs. Binding is dependent on Ran-GTP
Domains: Xpo1 (PF08389)

Associated metabolites
Guanosine triphosphate

Gene Ontology
Function: binding

References
PMID 14574404, PMID 14702039, PMID 15489334, PMID 19608861, PMID 18691976, PMID 19413330, PMID 12168954, PMID 17974005, PMID 10574462, PMID 12426392, PMID 12426393, PMID 11777942, PMID 14681208, PMID 12509441, PMID 14570900, PMID 15254228, PMID 14730017, PMID 14631048, PMID 15613540